Organism: Arabidopsis thaliana
Source: PlantGSEA

Genes (35):
- ATGA2OX1 (gibberellin 2-beta-dioxygenase)
- AT1G14580 (C2H2-like zinc finger protein)
- AT5G38000 (Zinc-binding dehydrogenase family protein)
- MEE3 (Homeodomain-like superfamily protein)
- AT4G16260 (Glycosyl hydrolase superfamily protein)
- PDF1.2 (plant defensin 1.2)
- FLC (K-box region and MADS-box transcription factor family protein)
- AT3G16530 (Legume lectin family protein)
- AT1G31690 (Copper amine oxidase family protein)
- NAS1 (nicotianamine synthase 1)
- AT3G23470 (Cyclopropane-fatty-acyl-phospholipid synthase)
- AT5G35480 (uncharacterized protein)
- AT1G13470 (hypothetical protein (DUF1262))
- XIB (myosin XI B)
- PCR2 (PLANT CADMIUM RESISTANCE 2)
- ANK (ankyrin)
- AGL24 (AGAMOUS-like 24)
- AT1G13650 (uncharacterized protein)
- ACD6 (ankyrin repeat family protein)
- PCC1 (pathogen and circadian controlled 1)
- AT4G21650 (Subtilase family protein)
- AT3G16670 (Pollen Ole e 1 allergen and extensin family protein)
- AT2G05510 (Glycine-rich protein family)
- AT1G19960 (transcription factor)
- AT3G46880 (uncharacterized protein)
- EXL6 (extracellular lipase 6)
- HO3 (heme oxygenase 3)
- AT3G23550 (MATE efflux family protein)
- PR4 (pathogenesis-related 4)
- PORA (protochlorophyllide oxidoreductase A)
- GASA1 (GAST1 protein homolog 1)
- NPX1 (nuclear protein X1)
- CYP71B12 (cytochrome P450, family 71, subfamily B, polypeptide 12)
- JAL23 (jacalin-related lectin 23)
- AT1G69480 (EXS (ERD1/XPR1/SYG1) family protein)

Downregulated in the vip5 mutants relative to the flc mutant. (Table S1 PubmedID:15472079)

Set: SOOKYUNG_VIP5/FLC-MUTANT_DN
The Arabidopsis thaliana VERNALIZatION INDEPENDENCE (VIP) gene class has NA functions in development, including repression of flowering through activation of the MADSbox gene FLC. Epigenetic silencing of FLC plays a substantial role in the promotion of flowering through cold (vernalization). To better understand how VIP genes influence development, we undertook a genetic and molecular study of the previously uncharacterized VIP5 and VIP6 genes. We found that loss of function of these genes also resulted in downregulation of other members of the FLC/MAF gene family, including the photoperiodic pathway regulator MAF1/FLM. We cloned VIP5 and VIP6 through mapping and transcriptional profiling. Both proteins are closely related to distinct components of budding yeast Paf1C, a transcription factor that assists in establishment and maintenance of transcription-promotive chromatin modifications such as ubiquitination of H2B by Bre1/Rad6 and methylation of histone H3 lysine-4 by the trithorax-related histone methylase Set1. Genetic analysis and coimmunoprecipitation experiments suggest that VIP5 and VIP6 function in the same mechanism as the previously described VIP3 and VIP4. Our findings suggest that an evolutionarily conserved transcriptional mechanism plays an essential role in the maintenance of gene expression in higher eukaryotes and has a central function in flowering.
Authors: Liming Lai and Xijin Ge
Collection: Literature
